Reaction: H(+) (MNXM1) + chloride (MNXM735978) + 2,3,4,5,6-pentachlorocyclohexanol (MNXM819083) = gamma-hexachlorocyclohexane (MNXM738885) + H2O (WATER)
Mass and charge balanced.
Compounds:
- H(+) (MNXM1; mnx:PROTON), H, charge 1, SMILES [H+]
- chloride (MNXM735978; chebi:17996), Cl, charge -1, SMILES [Cl-]
- 2,3,4,5,6-pentachlorocyclohexanol (MNXM819083; metacycM:CPD-21373), C6H7Cl5O, charge 0, SMILES O[C@H]1[C@@H](Cl)[C@H](Cl)[C@@H](Cl)[C@H](Cl)[C@H]1Cl
- gamma-hexachlorocyclohexane (MNXM738885; chebi:32888), C6H6Cl6, charge 0, SMILES Cl[C@H]1[C@H](Cl)[C@@H](Cl)[C@@H](Cl)[C@H](Cl)[C@H]1Cl
- H2O (WATER; mnx:WATER), H2O, charge 0, SMILES [H]O[H]

The same reaction in each source database:
- ModelSEED: H2O + Benzene hexachloride = H+ + Cl- + 2,3,4,5,6-pentachlorocyclohexanol

Names: haloalkane dehalogenase
EC numbers: 3.8.1.5 (haloalkane dehalogenase)
Source identifiers: ModelSEED rxn41628
MetaNetX MNXR184155
